3-hydroxy-5-cis-tetradecenoyl-CoA (cpd26003) in ModelSEED biochemistry

formula C35H56N7O18P3S, charge -4, mass 991.0; SMILES CCCCCCCC/C=C\C[C@H](O)CC(=O)SCCNC(=O)CCNC(=O)[C@H](O)C(C)(C)COP(=O)([O-])OP(=O)([O-])OC[C@H]1O[C@@H](n2cnc3c(N)ncnc32)[C@H](O)[C@@H]1OP(=O)([O-])[O-]; InChIKey KJJPUIFALMAQPF-SUAKZGBESA-J

Synonyms: (3S)-hydroxy-(5Z-tetradecenoyl)-CoA; (3S)-hydroxy-5-cis-tetradecenoyl-CoA; (3S,5Z)-3-hydroxytetradec-5-enoyl-coenzyme A(4-); (S)-3-hydroxy-(5Z)-tetradecenoyl-CoA; (S)-3-hydroxy-14:1-delta5-CoA; (S)-3-hydroxy-5-cis-tetradecenoyl-CoA

MetaCyc CPD0-1163; ChEBI 87705

Formed in:
- H2O + 2-trans,5-cis-tetradecadienoyl-CoA <=> 3-hydroxy-5-cis-tetradecenoyl-CoA (rxn26331)
Consumed in:
- NAD + 3-hydroxy-5-cis-tetradecenoyl-CoA <=> NADH + H+ + 3-keto-5-cis-tetradecenoyl-CoA (rxn46723)